2,5-Dichloro-carboxymethylenebut-2-en-4-olide
KEGG compound C12834

Properties
Formula: C6H2Cl2O4
Exact mass: 207.9330
Mol weight: 208.98

Reactions
2,3,5-Trichloro-cis,cis-muconate <=> 2,5-Dichloro-carboxymethylenebut-2-en-4-olide + Hydrochloric acid (R06834, EC 5.5.1.7)
2,5-Dichloro-carboxymethylenebut-2-en-4-olide + H2O <=> 2,5-Dichloro-4-oxohex-2-enedioate (R06835, EC 3.1.1.45)

Pathways
Chlorocyclohexane and chlorobenzene degradation (map00361)
Metabolic pathways (map01100)
Microbial metabolism in diverse environments (map01120)

Cross-references
PubChem: 583223
ChEBI: 31075
NIKKAJI: J2.783.858H
